Olfr346 (MGI:MGI:3030180)
GO-CAM causal activity model. Organism: Mus musculus.

Annotated activities:
- Or1j17 acts causally upstream of or within G protein-coupled receptor signaling pathway [sequence alignment: PMID 14611657]
- Or1j17 acts causally upstream of or within sensory perception of smell [sequence alignment: PMID 14611657]
- Or1j17 has olfactory receptor activity [sequence alignment: PMID 14611657]
Other statements:
- Or1j17 (located in membrane) [sequence alignment: PMID 14611657]